PUT7 (SGD:S000004273)
Organism: Saccharomyces cerevisiae S288C
Type: Gene Ontology causal activity model

Annotated activities:
- PUT7 has no recorded molecular function [GO_REF:0000015]
Other statements:
- PUT7 (located in endoplasmic reticulum) [PMID 26928762]
- PUT7 (located in mitochondrion) [PMID 14562095]